nr2c1, nuclear receptor subfamily 2, group C, member 1 (Danio rerio)

Lipid-related gene in the LIPID MAPS Proteome Database (LMP011987). Gene ID 553649. UniProt Q503E0.

Synonyms: TR2; zgc:110672; si:dkey-183c16.2
Similarity: Belongs to the nuclear hormone receptor family.
Similarity: Contains nuclear receptor DNA-binding domain.
GO function: sequence-specific DNA binding (IEA); sequence-specific DNA binding transcription factor activity (IEA); steroid hormone receptor activity (IEA); zinc ion binding (IEA)
GO process: transcription, DNA-templated (IEA)
GO component: nucleus (IEA)
Domains: Nuclear hormone receptor, ligand-binding; Nuclear hormone receptor, ligand-binding, core; Steroid hormone receptor; Zinc finger, NHR/GATA-type; Zinc finger, nuclear hormone receptor-type